SPT8 (SGD:S000004045)
GO-CAM causal activity model. Organism: Saccharomyces cerevisiae S288C.

Annotated activities:
- SPT8 has TBP-class protein binding [mutant phenotype: PMID 9858534]
- SPT8 acts in positive regulation of transcription by RNA polymerase II [mutant phenotype: PMID 12370284]
- SPT8 acts in negative regulation of transcription by RNA polymerase II [direct assay: PMID 10611242]
- SPT8 acts in chromatin organization [direct assay: PMID 9674426]
- SPT8 has transcription coregulator activity [mutant phenotype: PMID 9858534]
Other statements:
- SPT8 (located in nucleus) [high throughput direct assay: PMID 11914276]
- SPT8 (part of SAGA complex) [direct assay: PMID 9674426]